Pathway: (R)-pantothenate biosynthesis
Organism: Xanthomonas euvesicatoria pv. vesicatoria (strain 85-10) (Xanthomonas campestris pv. vesicatoria)

Class: Cofactor biosynthesis

Sub-pathway: (R)-pantoate from 3-methyl-2-oxobutanoate
Step 1 of 2: 3-methyl-2-oxobutanoate hydroxymethyltransferase, gene panB (XCV1816), UniProt Q3BUL6, EC 2.1.2.11
  (6R)-5,10-methylene-5,6,7,8-tetrahydrofolate + 3-methyl-2-oxobutanoate + H2O = 2-dehydropantoate + (6S)-5,6,7,8-tetrahydrofolate [RHEA:11824]
  Cofactors: Mg(2+)
  Location: Cytoplasm
  Evidence for the pathway: by sequence model

Sub-pathway: beta-alanine from L-aspartate
Step 1 of 1: Aspartate 1-decarboxylase, gene panD (XCV1818), UniProt Q3BUL4, EC 4.1.1.11
  L-aspartate + H(+) = beta-alanine + CO2 [RHEA:19497]
  Cofactors: pyruvate
  Location: Cytoplasm
  Evidence for the pathway: by sequence model

Sub-pathway: (R)-pantothenate from (R)-pantoate and beta-alanine
Step 1 of 1: Pantothenate synthetase, gene panC (XCV1817), UniProt Q3BUL5, EC 6.3.2.1
  (R)-pantoate + beta-alanine + ATP = (R)-pantothenate + AMP + diphosphate + H(+) [RHEA:10912]
  Location: Cytoplasm
  Function: Catalyzes the condensation of pantoate with beta-alanine in an ATP-dependent reaction via a pantoyl-adenylate intermediate.
  Evidence for the pathway: by sequence model
